# yesE to yesF operon

Organism: Bacillus subtilis 168
Source: SubtiWiki

Genes in order:
1. yesE (BSU_06870): unknown
2. yesF (BSU_06880): unknown
